Operon: yvpB to pelC operon
Species: Bacillus subtilis 168
Database: SubtiWiki

Genes in order:
1. yvpB (BSU_34940): unknown
2. pelC (BSU_34950): pectate lyase C
